Pathway figure: The Importance of NAD in Multiple Sclerosis
Paper: The Importance of NAD in Multiple Sclerosis. W. Todd Penberthy, et al. Curr Pharm Des. ;15(1):64-99. PMC2651433, F4
Candidate Homo sapiens genes, from OCR of the figure and alias matching: IFNG, CD38, PARG, SIRT3, SIRT5, SIRT2, SIRT1, SIRT6, SIRT4, SIRT7, PARP16, PARP4, PARP8, PARP9, PARP6, PARP3, PARP2, PARP11, PARP10, PARP14, PARP15, PARP1, PARP12, TRPM2

Caption: Enzymes controlling NAD metabolism in professional antigen presenting cells (PAPCs; microglia, macrophages, or dendritic cells) are shown with consideration of pharmacological administration of complementary NAD precursors or effectors of NAD utilizing enzymes (SIRT1 activators / PARP-1 inhibitors) towards rescue NAD deficiency arising from chronic inflammatory disease. Immunomodulatory factors exert a coordinated regulation of NAD levels during autoimmune disease or infection. PAPCs including microglia act as sinks acquiring de novo pathway NAD precursor (tryptophan) or degrading NAD directly via activation of IDO and CD38 respectively. CD38 activity is required for chemotaxis (1). Thus, IFNγ activates IDO to increase intracellular NAD while simultaneously activating tryptophanyl-tRNA (encoded by WRS) to maintain essential tryptophan-dependent protein synthesis (2). All three IFNγ-mediated inductions occur in professional antigen presenting cells. IFNγ-mediated activation of IDO leads to complementary increases in NAD levels in a pyridoxyl phosphate (PLP; derived from vitamin B6) co-factor dependent fashion. The anti-epileptic molecule kynurenate is also produced through this pathway. In the end this pathway is predicted to affect global chromatin structure through NAD dependent SIRT-1 and PARP-1 mediated activities as well as other effects through related Sirtuin/PARP family member proteins (3). During chronic inflammation local extracellular NAD sources become deficient (tryptophan and NAD) and this exerts both an anti-proliferative immunotoleragenic effect on T cells but also decreases PAPC chemotaxis while making neighboring cells more vulnerable (4). Accordingly pharmacological application of NAD precursors provides tremendous cytotrophic benefit in numerous models of autoimmune disease. ADPR from either ROS-PARP1-PAR-PARG or excessive CD38 activity can lead to persistent activation of TRPM2 leading to programmed cell death, PCD (5). Excessive CD38 activity has been observed in type 1 diabetics via excessive autoreactive anti-CD38. Highly expressed in the brain and clearly important in immune function, the role of CD38 in MS is completely unexplored. Peroxynitrate can activate PARP1 leading to nuclear PAR formation that translocates to the mitochondria to promote AIF release which also leads to programmed cell death (PCD). Two R(O/N)S sensitive pathways shown at the bottom include DNA damage-PARP1 activation along with direct activation of the redox sensitive TRPM2 divalent cation channel. (6) Administration of pharmacologic doses of NAD precursors (nicotinic acid/niacin, nicotinamide/niacinamide, or nicotinamide riboside) or pharmacologic targeting of NAD-dependent targets (SIRT1 activators or PARP1 inhibitors) may complement the NAD deficiencies arising from immune activation of IDO and CD38.
